MNXR194160: reaction in the MetaNetX namespace

Reaction: (2S)-2-(4-hydoxybenzyl)-3-(4-hydroxyphenyl)-2-furonol carboxylate + H2O = 2 3-(4-hydroxyphenyl)pyruvate + H(+)
Mass and charge balanced.

The same reaction in each source database:
- Rhea 63900: 2 3-(4-hydroxyphenyl)pyruvate + 2 ATP + H2O = (2S)-2-(4-hydoxybenzyl)-3-(4-hydroxyphenyl)-2-furonol carboxylate + 2 AMP + 2 diphosphate + H(+)
